Regulon: LexA regulon
Organism: Vibrio harveyi ATCC BAA-1116
Source: RegPrecise 3
Regulator type: Transcription factor
Regulation mode: repressor
Size: 27 genes in 20 operons
Method: comparative genomics reconstruction; positions are relative to the first gene's start codon
Biological process: SOS response
Effector: DNA damage
Regulator family: LexA
Regulator locus tag: VIBHAR_00268
Regulog: LexA - Vibrionales

Regulated operons:
- lexA. Sites: TACTGGATATACTCACAGTT at -45 (score 5.4); AACTGTATAAAAAGACAGGT at -25 (score 5.6). Genes: lexA (VIBHAR_00268): SOS-response repressor and protease LexA (EC 3.4.21.88).
- recX. Site: AGCTGTGTAAATAATCAGTA at -83 (score 5). Genes: recX (VIBHAR_02827): Regulatory protein RecX.
- recX. Site: AGCTGTGTAAATAATCAGTA at -83 (score 5). Genes: recX (VIBHAR_06801): Regulatory protein RecX.
- recA-recX. Site: CACTGTATGAATCAACAGTA at -89 (score 5.4). Genes: recA (VIBHAR_03513): Recombinase A; recX (VIBHAR_03512): Regulatory protein RecX.
- topB. Site: TACTGTTTACCTGTACAGTT at -84 (score 5.1). Genes: topB (VIBHAR_03041): DNA topoisomerase III (EC 5.99.1.2).
- recN. Sites: TACTGTATAAAGAAACAGTA at -68 (score 6); TACTGTTTTCTTATACAGTA at -46 (score 5.5). Genes: recN (VIBHAR_01130): DNA repair protein RecN.
- VC1191. Site: TACTGTATACACATACAGCA at -105 (score 5.6). Genes: VC1191 (VIBHAR_02055): Superfamily II DNA and RNA helicase.
- uvrB. Site: AGGTGTATATATATACAGCC at -46 (score 4.8). Genes: uvrB (VIBHAR_02961): Excinuclease ABC subunit B.
- xerD-dsbC-recJ. Site: TACTGTAAATATAAACAGAT at -32 (score 5.3). Genes: xerD (VIBHAR_00956): Site-specific recombinase XerD; dsbC (VIBHAR_00957): Thiol:disulfide interchange protein; recJ (VIBHAR_00958): Single-stranded-DNA-specific exonuclease RecJ (EC 3.1.-.-).
- intIA. Site: AACTGTATAAACAACCAGTC at -30 (score 5.7). Genes: intIA (VIBHAR_02003): Integron integrase IntI4.
- imuA-imuB-dnaE2. Site: TACTGTAAATATATACAGGT at -29 (score 5.6). Genes: imuA (VIBHAR_02866): Predicted RecA/RadA recombinase; imuB (VIBHAR_02867): DNA polymerase-like protein PA0670; dnaE2 (VIBHAR_02868): DNA polymerase III alpha subunit (EC 2.7.7.7).
- VC1368. Site: TACTGTATATGTATACAGTA at -39 (score 6). Genes: VC1368 (VIBHAR_02527): Conserved hypothetical protein.
- umuD-umuC. Site: TACTGTATATATAAACAGTA at -26 (score 6.3). Genes: umuD (VIBHAR_p08270): DNA polymerase V, subunit UmuD; umuC (VIBHAR_p08269): DNA polymerase V, subunit UmuC.
- recG. Site: TCCTGTACAAAAACACAGCT at -65 (score 5). Genes: recG (VIBHAR_00625): ATP-dependent DNA helicase RecG (EC 3.6.1.-).
- mutH. Site: CCCTGTTTATTCATCCAGCC at -162 (score 4.6). Genes: mutH (VIBHAR_00966): DNA mismatch repair endonuclease MutH.
- rmuC. Site: AACTGGACATTTATCCAGTG at -67 (score 5.5). Genes: rmuC (VIBHAR_00561): DNA recombination protein RmuC.
- ruvA-ruvB. Site: GACTGGATGTCTATCCAGTT at -6 (score 5.1). Genes: ruvA (VIBHAR_01600): Holliday junction DNA helicase RuvA; ruvB (VIBHAR_01601): Holliday junction DNA helicase RuvB.
- uvrA. Site: TACTGTTTTTTTGTCCAGTA at -86 (score 5.3). Genes: uvrA (VIBHAR_03708): Excinuclease ABC subunit A.
- uvrD. Site: TTATGTATAAATAACCAGTA at -29 (score 5.4). Genes: uvrD (VIBHAR_00351): ATP-dependent DNA helicase II.
- yebG. Site: AACTGTATAAAAAGCCAGTA at -53 (score 5.8). Genes: yebG (VIBHAR_03306): SOS regulon DNA damage-inducible protein.
